Relations of Homo sapiens GGT4P in Comparative Toxicogenomics Database, through Pathway Commons

GGT4P is affected by aristolochic acid A [PMID 33212167].